Caption: Signalling pathways associated with myocardial hypertrophy. A simplified overview of our current understanding of the intracellular signalling pathways leading to myocardial hypertrophy. Although the molecular events coupling membrane receptors to nuclear events have not been fully documented, three principal arms (with interpathway crosstalk) are described, each converging onto a common pathway (mitogen activated protein kinase cascade) which ultimately leads to the nucleus. Considerable work remains to be done to fully characterise the pathways before any potential therapeutic targets can be identified.
Paper: Postinfarction left ventricular remodelling: where are the theories and trials leading us?. Z Yousef, et al. Heart. 2000 Jan;83(1):76-80. PMC1729255, Figure 2
Pathway figure: Signalling pathways associated with myocardial hypertrophy
